Pathway: NAD(+) biosynthesis
Organism: Bartonella tribocorum (strain DSM 28219 / CCUG 45778 / CIP 105476 / IBS 506)

Class: Cofactor biosynthesis

Sub-pathway: nicotinate D-ribonucleotide from nicotinate
Step 1 of 1: Nicotinate phosphoribosyltransferase, gene pncB (BT_0089), UniProt A9ILN1, EC 6.3.4.21
  5-phospho-alpha-D-ribose 1-diphosphate + nicotinate + ATP + H2O = nicotinate beta-D-ribonucleotide + ADP + phosphate + diphosphate [RHEA:36163]
  Evidence for the pathway: by sequence model
